Pathway figure: PDE4D promotes Ang II-induced hypertension in mice
Paper: Phosphodiesterase 4D promotes angiotensin II-induced hypertension in mice via smooth muscle cell contraction. Tianfei Fan, et al. Commun Biol. 2022;5:81. PMC8776755, F8
Possible Homo sapiens genes, matched automatically to the figure's text: PDE4D, PRKAA1, PRKAA2, PRKAB1, PRKAB2, PRKAG1, PRKAG2, PRKAG3, PPP1R12A, MLC1

Caption: PDE4D exacerbates Ang II-induced vasocontraction by affecting SMC contraction, consequently contributing to hypertension. The mechanism by which PDE4D aggravates SMC contraction likely involves the PKA-AMPK-MYPT1-MLC signaling pathway. PDE4 inhibitor, rolipram, showed a therapeutic effect on Ang II-induced hypertension in mice primarily through PDE4D in SMCs. The image was created with BioRender.com, and acquired the permission for use and proper accreditation.
